MNXR94687: 1,3-Diaminopropane:oxygen oxidoreductase (deaminating)

Reaction: propane-1,3-diamine (MNXM350) + O2 (MNXM735438) + H2O (WATER) = NH4(+) (MNXM729302) + H2O2 (MNXM732620) + 3-aminopropanal (MNXM736082)
Mass and charge balanced.
EC numbers: 1.4.3.21 (primary-amine oxidase); 1.4.3.22 (diamine oxidase); 1.4.3.6 (Transferred entry: 1.4.3.21 and 1.4.3.22)

The same reaction in each source database:
- BiGG 13DAMPPOX (1,3-Diaminopropane:oxygen oxidoreductase (deaminating)): Hydrogen peroxide + Ammonium + Beta-Aminopropion aldehyde = H2O H2O + O2 O2 + 1 3 Diaminopropane C3H12N2
- BiGG PAO (Primary-amine oxidase): Beta-Aminopropion aldehyde + Hydrogen peroxide + Ammonium = 1 3 Diaminopropane C3H12N2 + H2O H2O + O2 O2
- KEGG R03139 (primary-amine oxidase): 1,3-Diaminopropane + Oxygen + H2O <=> 3-Aminopropanal + Ammonia + Hydrogen peroxide
- MetaCyc RXN-6381: propane-1,3-diamine + H2O + dioxygen => 3-aminopropanal + ammonium + hydrogen peroxide
- Rhea 30895: propane-1,3-diamine + O2 + H2O = 3-aminopropanal + H2O2 + NH4(+)
- SABIO-RK 12691: H2O + O2 + 1,3-Diaminopropane = NH3 + H2O2 + 3-Aminopropanal
- ModelSEED rxn02250 (primary-amine oxidase; (copper-containing); 1,3-Diaminopropane:oxygen oxidoreductase (deaminating); R03139): H2O + O2 + 1,3-Propanediamine = NH3 + H2O2 + 3-Aminopropanal
- ModelSEED rxn30867 (RXN-6381; (copper-containing); 1,3-Diaminopropane:oxygen oxidoreductase (deaminating); primary-amine oxidase; reac_850): H2O + O2 + 1,3-Propanediamine = NH3 + H2O2 + 3-Aminopropanal
- ModelSEED rxn33822 (primary-amine oxidase; (copper-containing); 1,3-Diaminopropane:oxygen oxidoreductase (deaminating); rxn1200_x): H2O + O2 + 1,3-Propanediamine = NH3 + H2O2 + 3-Aminopropanal
- ModelSEED rxn34579 (primary-amine oxidase; (copper-containing); 1,3-Diaminopropane:oxygen oxidoreductase (deaminating); R_PAO): H2O + O2 + 1,3-Propanediamine = NH3 + H2O2 + 3-Aminopropanal
- VMH 13DAMPPOX: trimethylenediaminium + Water + O2 => beta-Aminopropion aldehyde + Hydrogen peroxide + Ammonium
